MNXR96951: Copper(Cu+2)transport via diffusion(extracelulartocytosol)

Reaction: Cu(2+) [side 1] = Cu(2+) [side 2]
Mass and charge balanced. Transport between compartments.

The same reaction in each source database:
- BiGG CU2t2ex (Copper(Cu+2)transport via diffusion(extracelulartocytosol)): Copper [cytosol] = Copper [extracellular]
- BiGG CU2tex (Copper (Cu+2) transport via diffusion (extracellular to periplasm)): Copper [periplasm] = Copper [extracellular]
- BiGG CU2tpp (Copper transport in via permease (no H+)): Copper [cytosol] = Copper [periplasm]
- BiGG EX_cu2_e (Cu2+ exchange): Copper [model boundary] = Copper [extracellular]
- Rhea 28703: Cu(2+)(in) = Cu(2+)(out)
- ModelSEED rxn05212 (RXN0-14.ce; RXN0-14.cd; RXN0-14.cp; copper (Cu+2) transport via diffusion; copper transport in via permease (no H+); copper uptake): Cu2+ [outside] = Cu2+ [inside]
- ModelSEED rxn08273 (copper (Cu+2) transport via diffusion (extracellular to periplasm); CU2tex; RXN0-14.cd; RXN0-14.ce; RXN0-14.cp; copper (Cu+2) transport via diffusion; copper transport in via permease (no H+); copper uptake): Cu2+ [inside] = Cu2+ [outside]
- ModelSEED rxn08274 (RXN0-14.cp; RXN0-14.cd; RXN0-14.ce; copper (Cu+2) transport via diffusion; copper transport in via permease (no H+); copper uptake): Cu2+ [outside] = Cu2+ [inside]
- ModelSEED rxn38516 (RXN0-14.cd; RXN0-14.ce; RXN0-14.cp; copper (Cu+2) transport via diffusion; copper transport in via permease (no H+); copper uptake): Cu2+ [inside] = Cu2+ [outside]
- VMH CU2t: Cu2+ [extracellular] => Cu2+ [cytosol]
- VMH CU2tex: Cu2+ [extracellular] => Cu2+ [periplasm]
- VMH HMR_9587: Cu2+ [extracellular] => Cu2+ [cytosol]
